A biosynthetic gene cluster
Organism: Streptomyces sp. (NCBI taxon 1931)
Biosynthetic class: other
Locus: MT994315.1, positions 1-200565. Evidence linking the locus to the compound: Knock-out studies
Annotation: completeness unknown, quality questionable.

Genes, in cluster order
cle1 (QQZ01561.1; 339 aa, - strand): Gfo/Idh/MocA family oxidoreductase. predicted role: biosynthetic, additional
cle2 (QQZ01562.1; 306 aa, - strand): TIM barrel protein
cle3 (QQZ01563.1; 292 aa, - strand): ABC transporter ATP-binding protein. predicted role: transport
cle4 (QQZ01564.1; 356 aa, - strand): ABC transporter permease. predicted role: transport
cle5 (QQZ01565.1; 336 aa, - strand): periplasmic binding protein/LacI transcriptional. predicted role: transport
cle6 (QQZ01566.1; 315 aa, + strand): PfkB domain protein. predicted role: biosynthetic, additional
cle7 (QQZ01567.1; 377 aa, + strand): deoxyribose-phosphate aldolase superfamily protein
cle8 (QQZ01568.1; 310 aa, + strand): myo-inositol catabolism IolB domain protein
cle9 (QQZ01569.1; 628 aa, + strand): thiamine pyrophosphate protein central region. predicted role: biosynthetic, additional; domains TPP_enzyme_N, TPP_enzyme_C
cle10 (QQZ01570.1; 498 aa, + strand): methylmalonate-semialdehyde dehydrogenase. predicted role: biosynthetic, additional; domains Aldedh
cle11 (QQZ01571.1; 168 aa, - strand): hypothetical protein
cle12 (QQZ01572.1; 606 aa, - strand): hypothetical protein
cle13 (QQZ01573.1; 143 aa, - strand): hypothetical protein
cle14 (QQZ01574.1; 704 aa, + strand): integral membrane protein
cle15 (QQZ01575.1; 284 aa, + strand): thioesterase. predicted role: biosynthetic, additional; domain order Thioesterase
cle16 (QQZ01576.1; 937 aa, + strand): LAL transcriptional regulator. predicted role: regulatory
cle17 (QQZ01577.1; 219 aa, - strand): two component transcriptional regulator, LuxR. predicted role: regulatory
cle18 (QQZ01578.1; 414 aa, - strand): integral membrane sensor signal transduction. predicted role: regulatory
cle19 (QQZ01579.1; 208 aa, + strand): integral membrane protein
cle20 (QQZ01580.1; 626 aa, + strand): membrane-flanked domain protein
cleA (QQZ01581.1; 8215 aa, + strand): PKS. predicted role: biosynthetic; domain order PKS_PP - PKS_KS(Modular-KS) - PKS_AT - PKS_KR - PKS_PP - PKS_KS(Modular-KS) - PKS_AT - PKS_KR - ACP - PKS_KS(Modular-KS) - PKS_AT - PKS_DH - PKS_KR - PKS_PP - PKS_KS(Modular-KS) - PKS_AT - PKS_KR - PKS_PP - PKS_KS(Modular-KS) - PKS_AT - PKS_KR - PKS_PP - PKS_Docking_Cterm
cleB (QQZ01582.1; 3457 aa, + strand): PKS. predicted role: biosynthetic; domain order PKS_Docking_Nterm - PKS_KS(Modular-KS) - PKS_AT - PKS_DH - PKS_KR - PKS_PP - PKS_KS(Modular-KS) - PKS_AT - PKS_KR - ACP - PKS_Docking_Cterm
cleC (QQZ01583.1; 8590 aa, + strand): PKS. predicted role: biosynthetic; domain order PKS_KS(Modular-KS) - PKS_AT - PKS_DH - PKS_KR - ACP - PKS_KS(Modular-KS) - PKS_AT - PKS_KR - ACP - PKS_KS(Modular-KS) - PKS_AT - PKS_DH - PKS_KR - PKS_PP - PKS_KS(Modular-KS) - PKS_AT - PKS_KR - PKS_PP - PKS_KS(Modular-KS) - PKS_AT - PKS_DH - PKS_KR - PKS_PP - PKS_Docking_Cterm
cleD (QQZ01584.1; 1664 aa, + strand): PKS. predicted role: biosynthetic; domain order PKS_Docking_Nterm - PKS_KS(Modular-KS) - PKS_AT - PKS_KR - PKS_PP - PKS_Docking_Cterm
cleE (QQZ01585.1; 5212 aa, + strand): PKS. predicted role: biosynthetic; domain order PKS_Docking_Nterm - PKS_KS(Modular-KS) - PKS_AT - PKS_KR - ACP - PKS_KS(Modular-KS) - PKS_AT - PKS_DH - PKS_KR - PKS_PP - PKS_KS(Modular-KS) - PKS_AT - PKS_DH - PKS_KR - PKS_PP - PKS_Docking_Cterm
cleF (QQZ01586.1; 7333 aa, + strand): PKS. predicted role: biosynthetic; domain order PKS_Docking_Nterm - PKS_KS(Modular-KS) - PKS_AT - PKS_DH - PKS_KR - ACP - PKS_KS(Modular-KS) - PKS_AT - PKS_DH - PKS_KR - PKS_PP - PKS_KS(Modular-KS) - PKS_AT - PKS_DH - PKS_KR - PKS_PP - PKS_KS(Modular-KS) - PKS_AT - PKS_DH - PKS_KR - PKS_PP - PKS_Docking_Cterm
cleG (QQZ01587.1; 3206 aa, + strand): PKS. predicted role: biosynthetic; domain order PKS_Docking_Nterm - PKS_KS(Modular-KS) - PKS_AT - PKS_KR - PKS_PP - PKS_KS(Modular-KS) - PKS_AT - PKS_KR - ACP - PKS_Docking_Cterm
cleH (QQZ01588.1; 5753 aa, + strand): PKS. predicted role: biosynthetic; domain order PKS_Docking_Nterm - PKS_KS(Modular-KS) - PKS_AT - PKS_DH - PKS_KR - PKS_PP - PKS_KS(Modular-KS) - PKS_AT - PKS_DH - PKS_ER - PKS_KR - ACP - PKS_KS(Modular-KS) - PKS_AT - PKS_DH - PKS_KR - PKS_PP - PKS_Docking_Cterm
cleI (QQZ01589.1; 1913 aa, + strand): PKS. predicted role: biosynthetic; domain order PKS_KS(Modular-KS) - PKS_AT - PKS_DH - PKS_KR
cleJ (QQZ01590.1; 1975 aa, + strand): PKS. predicted role: biosynthetic; domain order PKS_KS(Modular-KS) - PKS_AT - PKS_DH - PKS_KR - PKS_PP - Thioesterase
cle21 (QQZ01591.1; 312 aa, + strand): radical SAM domain protein. predicted role: biosynthetic, additional; domains SPASM
cle22 (QQZ01592.1; 283 aa, + strand): ABC transporter
cle23 (QQZ01593.1; 283 aa, + strand): aminoglycoside phosphotransferase
cle24 (QQZ01594.1; 71 aa, - strand): hypothetical protein
cle25 (QQZ01595.1; 144 aa, - strand): hypothetical protein
cle26 (QQZ01596.1; 284 aa, + strand): transcriptional regulator, XRE family
cle27 (QQZ01597.1; 69 aa, + strand): hypothetical protein
cle28 (QQZ01598.1; 280 aa, + strand): glycosyl transferase. predicted role: biosynthetic, additional; domains Glycos_transf_2
cle29 (QQZ01599.1; 248 aa, - strand): short-chain dehydrogenase/reductase SDR. predicted role: biosynthetic, additional; domain order PKS_KR
cle30 (QQZ01600.1; 212 aa, + strand): tetR family transcriptional regulator. predicted role: regulatory
cle31 (QQZ01601.1; 304 aa, - strand): alpha/beta hydrolase fold protein. predicted role: biosynthetic, additional; domains PF00561, Abhydrolase_6
cle32 (QQZ01602.1; 222 aa, + strand): transcriptional regulatory protein. predicted role: regulatory
cle33 (QQZ01603.1; 312 aa, - strand): hypothetical protein. predicted role: biosynthetic, additional; domain order PKS_AT
cle34 (QQZ01604.1; 472 aa, - strand): ABC transporter
cle35 (QQZ01605.1; 341 aa, - strand): ABC transporter. predicted role: transport
cle36 (QQZ01606.1; 255 aa, + strand): thioesterase. predicted role: biosynthetic, additional; domain order Thioesterase
cle37 (QQZ01607.1; 557 aa, + strand): AMP-dependent synthetase and ligase. predicted role: biosynthetic, additional; domain order AMP-binding
cle38 (QQZ01608.1; 552 aa, - strand): tryptophan 2-monooxygenase
cle39 (QQZ01609.1; 936 aa, - strand): LAL transcriptional regulator. predicted role: regulatory

References: PMID 34170140

This cluster makes desulfoclethramycin, clethramycin (MIBiG BGC0002498).

Compounds
desulfoclethramycin: SMILES CC(=CC=CC=CCCC=C[C@H](C)[C@H](O)[C@@H](C)[C@H](O)C=CC=CC=CC=CC=CC=CC[C@H](O)[C@H](C)C(=O)C[C@H](O)C[C@H](O)C=CC[C@H](O)C[C@H](O)C[C@@H](O)C=CC[C@@H](O)C[C@H](O)C=CC[C@H](O)C[C@H](O)CCCN=C(N)N)C(=O)O; database ids npatlas:NPA032818
clethramycin: SMILES CC(/C=C/CC/C=C/C=C/C=C(\C)/C(=O)O)C(C(C)C(/C=C/C=C/C=C/C=C/C=C/C=C/CC(C(C)C(=O)CC(CC(/C=C/CC(CC(CC(/C=C/CC(CC(/C=C/CC(CC(CCCN=C(N)N)O)O)O)O)O)O)O)O)O)OS(=O)(=O)O)O)O; database ids npatlas:NPA005033, pubchem:11094420